Pathway figure: Epigenetic modification and BRAF gene mutation in thyroid carcinoma
Paper: Epigenetic modification and BRAF gene mutation in thyroid carcinoma. Guo Huang, et al. Cancer Cell Int. 2021;21:687. PMC8684614, F4
Text mining of the figure suggests these Homo sapiens genes: CCND1, BRAF, PTEN

Caption: Different signaling pathways and BRAF inhibitors in thyroid cancer. BRAF and ERK1/2 inhibitors (SCH772984) reduce the activity of the MARK signaling pathway and inhibit ERK1/2 phosphorylation and activity, thereby inhibiting the growth of TC cells. BRAF inhibitor PLX4720 activates ULK1 by activating AMPK-ULK1 and inhibits autophagy, which promotes the death of TC cells. PLX4032 and vitamin C enhances the activity of PLX4032 in the body, thereby reducing the abnormal activation of MAPK/ERK and PI3K/AKT pathways, blocking the G2/M phase of TC cells, and inducing BRAFV600E mutant TC cell apoptosis. NSAIDs can reverse the activity of this protein and inhibit the expression of cyclin D1, matrix metalloproteinases, c-myc, and other oncogenic factors, thereby reducing the invasion ability of BRAFV600E mutant tumors. SPYR1 activates the MAPK/PI3K/AKT pathway to promote tumour cell growth. The hypermethylation of the PTEN and DAPK inactivating the P13K/Akt and MAPK signaling pathway promoted TC cell growth
